Curated chemical-gene interactions, Comparative Toxicogenomics Database
Organism: Cricetulus griseus

Interactions in context:
- the compound inhibits the reaction [COX2 protein affects the susceptibility to Methotrexate] (PMID 10699469)

Compound: Sodium Azide (MeSH D019810)
